Candidate Homo sapiens genes, from OCR of the figure and alias matching: MST1, SAV1, NF2, LATS2, LATS1

Caption: Graphical visualization of Hippo Pathway kinase cascade leading to activation or inactivation of downstream TEAD signaling. Created in BioRender. Battina, R. (2025) https://BioRender.com/1b0g0po
Paper: Targeting TEAD in cancer. Rohith Battina, et al. Front Oncol. 2025 Nov 19;15(NA). PMC12672301, F1
Pathway figure: Graphical visualization of Hippo Pathway kinase cascade leading to activation or inactivation of downstream TEAD signaling
